Organism: Shewanella sp. (strain MR-7)

Sub-pathway: deamido-NAD(+) from nicotinate D-ribonucleotide
Step 1 of 1: Probable nicotinate-nucleotide adenylyltransferase, gene nadD (Shewmr7_1059), UniProt Q0HXU7, EC 2.7.7.18
  nicotinate beta-D-ribonucleotide + ATP + H(+) = deamido-NAD(+) + diphosphate [RHEA:22860]
  Evidence for the pathway: by sequence model

Sub-pathway: quinolinate from iminoaspartate
Step 1 of 1: Quinolinate synthase, gene nadA (Shewmr7_1950), UniProt Q0HVB6, EC 2.5.1.72
  iminosuccinate + dihydroxyacetone phosphate => quinolinate + phosphate + 2 H2O + H(+) [RHEA:25888]
  Cofactors: [4Fe-4S] cluster
  Location: Cytoplasm
  Function: Catalyzes the condensation of iminoaspartate with dihydroxyacetone phosphate to form quinolinate.
  Evidence for the pathway: by sequence model

Pathway: NAD(+) biosynthesis (cofactor biosynthesis) in Shewanella sp. (strain MR-7).
